Synthesis of alpha-methyl selenocysteine and its utilization as a glutathione peroxidase mimic
Synthesis of alpha-methyl selenocysteine and its utilization as a glutathione peroxidase mimic. Robert J. Wehrle, et al. J Pept Sci. ;25(6):e3173-e3173. PMC6785838, S1

Reagents and conditions: (a) Red-Al, DCM, rt; (b) dimethyl methylmalonate, NaH, THF, reflux; (c) PLE, 7.4 pH phosphate buffer, rt.
